Regulon: ELF6 regulon
Species: Arabidopsis thaliana
Database: ATRM (Arabidopsis Transcriptional Regulatory Map)
Regulator gene: AT5G04240, Zinc finger (C2H2 type) family protein / transcription factor jumonji (jmj) family protein

Activated targets (1):
- TCH4 (AT5G57560), Xyloglucan endotransglucosylase/hydrolase family protein: PMID 18467490
